Histidine biosynthesis bifunctional protein hisB (hisB, PA5143); also called Histidinol-phosphatase, Imidazoleglycerol-phosphate dehydratase, IGPD

Organism: Pseudomonas aeruginosa PAO1
Location: Cytoplasm
General function: Involved in catalytic activity
Specific function: D-erythro-1-(imidazol-4-yl)glycerol 3- phosphate = 3-(imidazol-4-yl)-2-oxopropyl phosphate + H(2)O

Metabolites:
D-Erythro-imidazole-glycerol-phosphate; Histidinol phosphate; Imidazole acetol-phosphate; Inorganic phosphate; L-Histidinol; L-histidinol-phosphate; Phosphate; Water

Gene Ontology:
Component: cell part; cytoplasm; intracellular part
Function: carbon-oxygen lyase activity; catalytic activity; histidinol-phosphatase activity; hydro-lyase activity; hydrolase activity; hydrolase activity, acting on ester bonds; imidazoleglycerol-phosphate dehydratase activity; lyase activity; phosphatase activity; phosphoric ester hydrolase activity
Process: cellular amino acid and derivative metabolic process; cellular amino acid metabolic process; cellular metabolic process; histidine biosynthetic process; histidine family amino acid metabolic process; histidine metabolic process; metabolic process